Regulon: hrcA regulon
Species: Streptococcus pneumoniae SP9-BS68
Database: Abasy Atlas

Targets (5):
- CGSSp9BS68_09901, chaperonin GroEL
- CGSSp9BS68_01513, chaperone protein DnaK
- hrcA, heat-inducible transcription repressor
- dnaK, molecular chaperone DnaK
- CGSSp9BS68_01503, dnaJ protein
